Pathway: AMP biosynthesis via salvage pathway
Organism: Staphylococcus saprophyticus subsp. saprophyticus (strain ATCC 15305 / DSM 20229 / NCIMB 8711 / NCTC 7292 / S-41)

Class: Purine metabolism

Sub-pathway: AMP from adenine
Step 1 of 1: Adenine phosphoribosyltransferase, gene apt (SSP1124), UniProt Q49Y73, EC 2.4.2.7
  AMP + diphosphate = 5-phospho-alpha-D-ribose 1-diphosphate + adenine [RHEA:16609]
  Location: Cytoplasm
  Evidence for the pathway: by sequence model
